MNXR151690: A-galactosidase (melibiose)

Reaction: melibiose + H2O (WATER) = D-glucose (MNXM1364061) + D-Galactose (MNXM1364488)
Mass and charge balanced.
Compounds:
- melibiose (named as in the source reaction)
- H2O (WATER; mnx:WATER), H2O, charge 0, SMILES [H]O[H]
- D-glucose (MNXM1364061; chebi:4167), C6H12O6, charge 0, SMILES OC[C@H]1OC(O)[C@H](O)[C@@H](O)[C@@H]1O
- D-Galactose (MNXM1364488; biggM:gal), C6H12O6, charge 0, SMILES OC[C@H]1O[C@H](O)[C@H](O)[C@@H](O)[C@H]1O
EC numbers: 3.2.1.22 (alpha-galactosidase)

The same reaction in each source database:
- BiGG GALS3 (A-galactosidase (melibiose)): D-Galactose + D-Glucose = H2O H2O + Melibiose C12H22O11
